Autophagy in neutrophil biology and disease
Autophagy in Neutrophils: From Granulopoiesis to Neutrophil Extracellular Traps. Panagiotis Skendros, et al. Front Cell Dev Biol. 2018;6:109. PMC6131573, F3

Autophagy in neutrophil biology and disease. Autophagy has a central key role in neutrophil biology by (A) promoting intracellular elimination of pathogens (xenophagy), (B) accelerating phagocytosis (LAP), (C) interplaying with ROS, (D) regulating degranulation, (E) facilitating the resolution of inflammation via NETotic cell death, and (F) leading to externalization of various NET-bound bioactive proteins (depicted as red spherical spots). The enhancement of autophagic machinery (e.g., IVIG, clarithromycin) increases the antimicrobial capacity of neutrophils. On the contrary, blocking autophagy pathway at initial (e.g., IFNλ1, LMWH) or late steps (e.g., HCQ) could be beneficial for neutrophil-driven inflammatory or thrombotic diseases. REDD1/mTOR pathway is a main regulator of autophagy in neutrophils. DAMPS, damage-associated molecular patterns; PAMPS, pathogen-associated molecular patterns; P, phosphorylation; PolyP, inorganic polyphosphate; REDD1, regulated in development and DNA damage responses 1; LAP, LC3-associated phagocytosis; ROS, reactive oxygen species; HCQ, hydroxychloroquine; LMWH, low molecular weight heparin; IVIG, intravenous immunoglobulin; Symbol “?” denotes the possible target of the anti-autophagic action.

Candidate Homo sapiens genes, from OCR of the figure and alias matching: PIK3CB, PIK3CA, PIK3CG, PIK3CD, PIK3R5, PIK3R4, IFNA1, PIK3R3, DDIT4, PIK3R6
